MNXR112458: N-acyl-L-homoserine-lactone lactonohydrolase

Reaction: an N-acyl-L-homoserine lactone + H2O = an N-acyl-L-homoserine
Not balanced or not checked.
Compounds:
- an N-acyl-L-homoserine lactone (MNXM4056; chebi:55474), C5H6NO3*, charge 0, SMILES [*]C(=O)N[C@H]1CCOC1=O
- H2O (WATER; mnx:WATER), H2O, charge 0, SMILES [H]O[H]
- an N-acyl-L-homoserine (MNXM96374; chebi:58921), C5H7NO4*, charge -1, SMILES [*]C(=O)N[C@@H](CCO)C(=O)[O-]
EC numbers: 3.1.1.81 (quorum-quenching N-acyl-homoserine lactonase)

The same reaction in each source database:
- KEGG R08970 (N-acyl-L-homoserine-lactone lactonohydrolase): N-Acyl-L-homoserine lactone + H2O <=> N-Acyl-L-homoserine
- MetaCyc 3.1.1.81-RXN: an N-acyl-L-homoserine lactone + H2O => an N-acyl-L-homoserine + H+
- Rhea 22576: an N-acyl-L-homoserine lactone + H2O = an N-acyl-L-homoserine + H(+)
- ModelSEED rxn14399 (N-acyl-L-homoserine-lactone lactonohydrolase; R08970): H2O + N-Acyl-L-homoserine lactone = H+ + N-Acyl-L-homoserine
